Pathway figure: Central Ras/cAMP/PKA signaling pathway components and examples of signals to which the Ras signaling pathway responds
Paper: Ras Signaling Gets Fine-Tuned: Regulation of Multiple Pathogenic Traits of Candida albicans. Diane O. Inglis, et al. Eukaryot Cell. 2013 Oct;12(10):1316-1325. PMC3811338, Fig 2
Text mining of the figure suggests these Homo sapiens genes: HRAS, ADCY8, PRKACB, PRKACG, ADCY9, ADCY7, ADCY5, KRAS, PRKAR2B, PDE1A, ADCY6, ADCY3, TPK1, PRKAR1B, ADCY1, PDE1B, PRKAR1A, NRAS, PRKAR2A, ADCY4, ADCY10, PDE1C, PRKACA, ADCY2

Caption: Diagram of the central Ras/cAMP/PKA signaling pathway components and examples of signals to which the Ras signaling pathway responds. TFs, transcription factors.
